# hsa-miR-128-1-5p
Organism: Homo sapiens
Identifier: MIMAT0026477

Regulation collected from pathway and interaction resources:
1. HIF1A (Hypoxia-inducible factor 1-alpha) induces transcription of hsa-miR-128-1-5p [TransmiR; PMID 26324126]